PRAM1: pathway-derived functional interactions
Reactome functional interaction network. Organism: Homo sapiens.

- PRAM1 inhibits (-) [inhibition] DKFZP686E07254, SUMO1.